DENND10P1 (Homo sapiens): relations recorded in Comparative Toxicogenomics Database
Gene-to-gene relations here were derived automatically, often by joining two papers through a shared chemical. They need not mean that one gene acts on the other.

DENND10P1 has its expression controlled by PPARA [PMID 19710929].
DENND10P1 is affected by Lactic Acid [PMID 30851411]; N,N-diethyl-m-toluamide [PMID 28991164]; Selenium [PMID 19244175]; Vitamin E [PMID 19244175]; cisplatin [PMID 27392435]; fipronil [PMID 28991164]; hydrogen peroxide [PMID 20044591]; pirinixic acid [PMID 19710929].